Drug: Navitoclax (JAN/USAN/INN)
KEGG drug D09935

## Properties
* Formula: C47H55ClF3N5O6S3
* Exact mass: 973.2955
* Mol weight: 974.62

## Efficacy
* Antineoplastic, Bcl-2 family inhibitor

## Class
* Antineoplastic
* DG03337  BCL-2 inhibitor

## Classification
* Anatomical Therapeutic Chemical (ATC) classification > L ANTINEOPLASTIC AND IMMUNOMODULATING AGENTS > L01 ANTINEOPLASTIC AGENTS > L01X OTHER ANTINEOPLASTIC AGENTS > L01XX Other antineoplastic agents > L01XX78 Navitoclax
* Drug groups > Antineoplastic > DG03337  BCL-2 inhibitor > DG03204  Navitoclax
* Target-based classification of drugs > Not elsewhere classified > Cellular process > Apoptosis > BCL2L

## Comment
* ATC code: L01XX78
* Chemical structure group: DG03204

## Cross-references
* CAS: 923564-51-6
* PubChem: 135626669
* ChEBI: 131174
* PDB-CCD: 1XJ[PDBj]
* LigandBox: D09935
